Pathway: L-isoleucine biosynthesis
Organism: Bradyrhizobium sp. (strain ORS 278)

Class: Amino-acid biosynthesis

Sub-pathway: L-isoleucine from 2-oxobutanoate
Step 2 of 4: Ketol-acid reductoisomerase (NADP(+)), gene ilvC (BRADO5559), UniProt A4YZA6, EC 1.1.1.86
  (2R)-2,3-dihydroxy-3-methylbutanoate + NADP(+) = (2S)-2-acetolactate + NADPH + H(+) [RHEA:22068]
  (2R,3R)-2,3-dihydroxy-3-methylpentanoate + NADP(+) = (S)-2-ethyl-2-hydroxy-3-oxobutanoate + NADPH + H(+) [RHEA:13493]
  Cofactors: Mg(2+)
  Evidence for the pathway: by sequence model
